cDPG (cpd03699) in ModelSEED biochemistry

formula C3H3O9P2, charge -3, mass 245.0; SMILES O=C([O-])C1COP(=O)([O-])OP(=O)([O-])O1; InChIKey PZJOIILIPTVGFU-UHFFFAOYSA-K

Synonyms: Cyclic 2,3-bisphospho-D-glycerate; Cyclic 2,3-diphospho-D-glycerate; Cyclic glycerate-2,3P2

KEGG C06189; BiGG cdpg

Consumed in:
- ADP + Phosphate + cDPG => ATP + H+ + DPG (rxn02362, EC 4.6.1.-)
- H2O + cDPG => 2 H+ + DPG (rxn11411)